Organism: Histophilus somni (strain 129Pt) (Haemophilus somnus)

Sub-pathway: pyridoxal 5'-phosphate from pyridoxal
Step 1 of 1: Pyridoxal kinase PdxY, gene pdxY (HS_0933), UniProt Q0I3D2, EC 2.7.1.35
  pyridoxal + ATP = pyridoxal 5'-phosphate + ADP + H(+) [RHEA:10224]
  Cofactors: Mg(2+)
  Function: Pyridoxal kinase involved in the salvage pathway of pyridoxal 5'-phosphate (PLP). Catalyzes the phosphorylation of pyridoxal to PLP.
  Evidence for the pathway: by sequence model

Pathway: pyridoxal 5'-phosphate salvage (cofactor metabolism) in Histophilus somni (strain 129Pt) (Haemophilus somnus).
